A KEGG ortholog group

Pathways:
Quorum sensing (map02024)

Functional classification:
KEGG Orthology (KO) > Brite Hierarchies > Protein families: signaling and cellular processes > Transporters
Transporters > ABC transporters, prokaryotic type > Mineral and organic ion transporters > Putative spermidine/putrescine transporter

The ortholog described above: putative spermidine/putrescine transport system substrate-binding protein
KEGG ortholog K02055
Symbol: ABC.SP.S

Genes in model organisms:
Escherichia coli K-12 MG1655: ydcS
Pseudomonas aeruginosa PAO1: PA0222, PA0602, PA0604, PA3250, PA4985
Synechocystis sp. PCC 6803: slr0401

Cross-references:
COG: COG0687
TC: 3.A.1.11
